Curated chemical-gene interactions, Comparative Toxicogenomics Database
Organism: organism not stated

Effects on cell and tissue processes:
- the compound results in decreased cell population proliferation, in Cell Line (PMID 12118325)

Compound: FdUMP(10) (MeSH C435305)
